Contact activation system
A Novel C1-Esterase Inhibitor Oxygenator Coating Prevents FXII Activation in Human Blood. Katharina Gerling, et al. Biomolecules. 2020 Jul;10(7):1042. PMC7407883, F1

Schematic representation of the contact activation system. The contact of the blood with the artificial surface (polymethylpentene membrane) leads to the activation of factor (F) XII to FXIIa. FXIIa can then activate four different downstream pathways: (i) the coagulation pathway by cleaving the zymogen FXI to FXIa, eventually leading to thrombin activation and fibrin formation, (ii) the complement system by activation of the C1qrs-complex subunits C1r and C1s, (iii) the fibrinolytic pathway by plasma kallikrein activating plasmin to eventually degrade fibrin, (iv) the inflammatory kallikrein-kinin signaling pathway by plasma kallikrein cleaving high-molecular-weight kininogen liberating the pro-inflammatory molecule bradykinin []. Heparin and C1-INH are both able to inhibit one or more of these pathways. While heparin only inhibits coagulation, C1-INH positively affects coagulation, the complement system, fibrin degradation, and inflammation [,].
